Yeast Drug Metabolism (SMP0128842)

Organism: Homo sapiens
Category: Metabolite Pathway / Metabolic

Compounds and other labels in the diagram
Amino acids; Protein